SBML model, repository matthiaskoenig/sbmlutils: six_sub_protein_cascade_graupner2007_upper_branch.ode

XPP model
This model was converted from XPP ode format to SBML using sbmlutils-0.1.5a6.
# Six Subunit Model of CaMKII # # Graupner, M. and Brunel, N., STDP in a bistable synapse model based on CaMKII and associated signaling pathways, PLoS Comput Biol, 3(11), e221, 2299-2323 (2007). # # Please note that this file allows to compute the steady-states of the CaMKII # phosphorylation level with respect to calicum. The parameter used here allow # to reproduce the data shown in Fig.3C by the blue line (p.2303) in the above # menioned paper. # The steady-state diagram consits of two separate branches which have to be computed # separately. This is the case since the initial point (specified by 'init') has to # be a fixed point on the respective branch. This file allows to compute the upper branch # including the UP state. The computation starts at Ca_0 = 0.2 \mu M. # # Note however that all the dynamic simulations of the model were not done with xppaut. # The dynamics of the CaMKII-system has been implemented in a C++ code. Please contact # the authors for further informations. # # this file is set to run: # 1. start xppaut and load file # $ xppaut # 2. lauch auto # click -> File -> AUTO # 3. run auto # click -> Run -> Steady State # and you will get the fix-points of the system with the bistability # # auto parameters @ NPR=400, NMAX=40000, DSMAX=0.01, DS=.01, PARMIN=0, PARMAX=2 @ AUTOXMIN=0, AUTOXMAX=2, AUTOYMIN=0, AUTOYMAX=210, AUTOVAR=Ta # # note that total receptor pop is conserved # so p0+p1+...+p10 is constant # this leads to a zero eigenvalue, so we set the total # receptor population to be p0i=20 and eliminate p0 # this allows AUTO to do its thing without # choking # # initial conditions to start at Ca=0.2 # required to compuate the fix-point island including the UP state # init B1=1.325911,B2=2.146327,B3=0.816472,B4=0.348016 init B5=3.218889,B6=1.346285,B7=1.380859 init B8=0.215422,B9=4.942081,B10=2.434134 init B11=1.284668,B12=8.591719,B13=4.727069 init PP1=0.00515738, I1P=0.00755588 init TA=132.3964 # # param Ca=0.2 param b0i=33.3 param K5=0.1, CaM=0.1 param L1=0.1, L2=0.025, L3=0.32, L4=0.40 param k6=6, k7=6 param PP10=0.2 param k12=6000 param KM=0.4 param k11=500, km11=0.1 param I10=1 param Kdcan=0.053, ncan=3, kcan0=0.1, kcan=18 param Kdpka=0.11, npka=8, kpka0=0.00359, kpka=100
# occupied receptors rr=sum(0,12)of(shift(B1,i')) # p0 is whats left from total B0=b0i-rr
# total activated and inactivated subunit concentrations tact= B1 + 2*(B2 + B3 + B4) + 3*(B5 + B6 + B7 + B8) + 4*(B9 + B10 + B11) + 5*B12 + 6*B13
# kinetic equations phossum=B1 + 2*(B2 + B3 + B4) + 3*(B5 + B6 + B7 + B8) + 4*(B9 + B10 + B11) + 5*B12 + 6*B13 #PP1=Ca^3/(KL^3 + Ca^3) #PP1=base + kpp1*Ca^3/(KL^3 + Ca^3)*KH^4/(KH^4 + Ca^4) k10=k12*PP1/(KM + phossum) # C=CaM/(1 + L4/Ca + L3*L4/(Ca^2) + L2*L3*L4/(Ca^3) + L1*L2*L3*L4/(Ca^4)) gamma=C/(K5+C) vPKA=kpka0 + kpka/(1 + (Kdpka/C)^npka) vCaN=kcan0 + kcan/(1 + (Kdcan/C)^ncan)
# at last the equations
B1' = 6*k6*gamma^2*B0 - 4*k6*gamma^2*B1 - k7*gamma*B1 - k10*B1 + 2*k10*(B2 + B3 + B4) # B2' = k7*gamma*B1 + k6*gamma^2*B1 - 3*k6*gamma^2*B2 - k7*gamma*B2 - 2*k10*B2 + k10*(2*B5 + B6 + B7) B3' = 2*k6*gamma^2*B1 - 2*k7*gamma*B3 - 2*k6*gamma^2*B3 - 2*k10*B3 + k10*(B5 + B6 + B7 + 3*B8) B4' = k6*gamma^2*B1 - 2*k7*gamma*B4 - 2*k6*gamma^2*B4 - 2*k10*B4 + k10*(B6 + B7) # B5' = k7*gamma*B2 + k7*gamma*B3 + k6*gamma^2*B2 - k7*gamma*B5 - 2*k6*gamma^2*B5 - 3*k10*B5 + k10*(2*B9 + B10) B6' = k6*gamma^2*B2 + k6*gamma^2*B3 + 2*k7*gamma*B4 - k6*gamma^2*B6 - 2*k7*gamma*B6 - 3*k10*B6 + k10*(B9 + B10 + 2*B11) B7' = k6*gamma^2*B2 + k7*gamma*B3 + 2*k6*gamma^2*B4 - k6*gamma^2*B7 - 2*k7*gamma*B7 - 3*k10*B7 + k10*(B9 + B10 + 2*B11) B8' = k6*gamma^2*B3 - 3*k7*gamma*B8 - 3*k10*B8 + k10*B10 # B9' = k7*gamma*B5 + k6*gamma^2*B5 + k7*gamma*B6 + k7*gamma*B7 - k6*gamma^2*B9 - k7*gamma*B9 - 4*k10*B9 + 2*k10*B12 B10'= k6*gamma^2*B5 + k6*gamma^2*B6 + k7*gamma*B7 + 3*k7*gamma*B8 - 2*k7*gamma*B10 - 4*k10*B10 + 2*k10*B12 B11'= k7*gamma*B6 + k6*gamma^2*B7 - 2*k7*gamma*B11 - 4*k10*B11 + k10*B12 # B12'= k7*gamma*B9 + k6*gamma^2*B9 + 2*k7*gamma*B10 + 2*k7*gamma*B11 - k7*gamma*B12 - 5*k10*B12 + 6*k10*B13 # B13'= k7*gamma*B12 - 6*k10*B13 # PP1'= -k11*I1P*PP1 + km11*(PP10 - PP1) I1P'= -k11*I1P*PP1 + km11*(PP10 - PP1) + vPKA*I10 - vCaN*I1P
# dummy to get steady-state value of total phosphate - this can be plotted now # in AUTO! ta'=-ta+tact aux act=tact #@ total=2000,dt=5,meth=cvode #@ total=100,dt=0.001 @ total=1000,dt=0.001 @ bound=100000 @ maxstor=100000 @ njmp=10
done
This file has been produced by sbmlutils.
Copyright © 2017 Matthias Koenig
Redistribution and use of any part of this model, with or without modification, are permitted provided that the following conditions are met:
Redistributions of this SBML file must retain the above copyright notice, this list of conditions and the following disclaimer.
Redistributions in a different form must reproduce the above copyright notice, this list of conditions and the following disclaimer in the documentation and/or other materials provided with the distribution.


Rules and equations
- d(B1)/dt = 6 * k6 * gamma^2 * B0 - 4 * k6 * gamma^2 * B1 - k7 * gamma * B1 - k10 * B1 + 2 * k10 * (B2 + B3 + B4)
- d(B2)/dt = k7 * gamma * B1 + k6 * gamma^2 * B1 - 3 * k6 * gamma^2 * B2 - k7 * gamma * B2 - 2 * k10 * B2 + k10 * (2 * B5 + B6 + B7)
- d(B3)/dt = 2 * k6 * gamma^2 * B1 - 2 * k7 * gamma * B3 - 2 * k6 * gamma^2 * B3 - 2 * k10 * B3 + k10 * (B5 + B6 + B7 + 3 * B8)
- d(B4)/dt = k6 * gamma^2 * B1 - 2 * k7 * gamma * B4 - 2 * k6 * gamma^2 * B4 - 2 * k10 * B4 + k10 * (B6 + B7)
- d(B5)/dt = k7 * gamma * B2 + k7 * gamma * B3 + k6 * gamma^2 * B2 - k7 * gamma * B5 - 2 * k6 * gamma^2 * B5 - 3 * k10 * B5 + k10 * (2 * B9 + B10)
- d(B6)/dt = k6 * gamma^2 * B2 + k6 * gamma^2 * B3 + 2 * k7 * gamma * B4 - k6 * gamma^2 * B6 - 2 * k7 * gamma * B6 - 3 * k10 * B6 + k10 * (B9 + B10 + 2 * B11)
- d(B7)/dt = k6 * gamma^2 * B2 + k7 * gamma * B3 + 2 * k6 * gamma^2 * B4 - k6 * gamma^2 * B7 - 2 * k7 * gamma * B7 - 3 * k10 * B7 + k10 * (B9 + B10 + 2 * B11)
- d(B8)/dt = k6 * gamma^2 * B3 - 3 * k7 * gamma * B8 - 3 * k10 * B8 + k10 * B10
- d(B9)/dt = k7 * gamma * B5 + k6 * gamma^2 * B5 + k7 * gamma * B6 + k7 * gamma * B7 - k6 * gamma^2 * B9 - k7 * gamma * B9 - 4 * k10 * B9 + 2 * k10 * B12
- d(B10)/dt = k6 * gamma^2 * B5 + k6 * gamma^2 * B6 + k7 * gamma * B7 + 3 * k7 * gamma * B8 - 2 * k7 * gamma * B10 - 4 * k10 * B10 + 2 * k10 * B12
- d(B11)/dt = k7 * gamma * B6 + k6 * gamma^2 * B7 - 2 * k7 * gamma * B11 - 4 * k10 * B11 + k10 * B12
- d(B12)/dt = k7 * gamma * B9 + k6 * gamma^2 * B9 + 2 * k7 * gamma * B10 + 2 * k7 * gamma * B11 - k7 * gamma * B12 - 5 * k10 * B12 + 6 * k10 * B13
- d(B13)/dt = k7 * gamma * B12 - 6 * k10 * B13
- d(PP1)/dt = (-k11) * I1P * PP1 + km11 * (PP10 - PP1)
- d(I1P)/dt = (-k11) * I1P * PP1 + km11 * (PP10 - PP1) + vPKA * I10 - vCaN * I1P
- d(ta)/dt = -ta + tact
- rr = 
- B0 = b0i - rr
- tact = B1 + 2 * (B2 + B3 + B4) + 3 * (B5 + B6 + B7 + B8) + 4 * (B9 + B10 + B11) + 5 * B12 + 6 * B13
- phossum = B1 + 2 * (B2 + B3 + B4) + 3 * (B5 + B6 + B7 + B8) + 4 * (B9 + B10 + B11) + 5 * B12 + 6 * B13
- k10 = k12 * PP1 / (KM + phossum)
- C = CaM / (1 + L4 / Ca + L3 * L4 / Ca^2 + L2 * L3 * L4 / Ca^3 + L1 * L2 * L3 * L4 / Ca^4)
- gamma = C / (K5 + C)
- vPKA = kpka0 + kpka / (1 + (Kdpka / C)^npka)
- vCaN = kcan0 + kcan / (1 + (Kdcan / C)^ncan)
- act = tact
- t = time

Functions
- max(x, y) = {x if x > y; otherwise y}
- min(x, y) = {x if x < y; otherwise y}
- heav(x) = {0 if x < 0; 0.5 if x = 0; 1 if x > 0}
- mod(x, y) = {x - y * ceiling(x / y) if x < 0 xor y < 0; otherwise x - y * floor(x / y)}

Parameters
B1 = 1.32591; B2 = 2.14633; B3 = 0.816472; B4 = 0.348016; B5 = 3.21889; B6 = 1.34628; B7 = 1.38086; B8 = 0.215422; B9 = 4.94208; B10 = 2.43413; B11 = 1.28467; B12 = 8.59172
B13 = 4.72707; PP1 = 0.00515738; I1P = 0.00755588; TA = 132.396; Ca = 0.2; b0i = 33.3; K5 = 0.1; CaM = 0.1; L1 = 0.1; L2 = 0.025; L3 = 0.32; L4 = 0.4
k6 = 6; k7 = 6; PP10 = 0.2; k12 = 6000; KM = 0.4; k11 = 500; km11 = 0.1; I10 = 1; Kdcan = 0.053; ncan = 3; kcan0 = 0.1; kcan = 18
Kdpka = 0.11; npka = 8; kpka0 = 0.00359; kpka = 100; ta = 0